EC 2.7.11.17: Ca2+/calmodulin-dependent protein kinase (BRENDA) (part 10 of 17)

Function (continued):
- physiological function (the enzyme phosphorylates Raf-1 at Ser338 and mediates Ras-stimulated Raf-1 activation); Rattus norvegicus [Salzano 2012]
- physiological function (the enzyme plays some roles in the embryogenesis in zebrafish); Danio rerio [Nimura 2010]
- physiological function (the scaffold protein calcium/calmodulin-dependent serine protein kinase negatively controls ATP release in sensory ganglia upon P2X3 receptor activation and is part of an ATP keeper complex. The ability of P2X3 receptors to transduce extracellular stimuli into neuronal signals critically depends on the dynamic molecular partnership with thecalcium/calmodulin-dependent serine protein kinase, CASK has a negative role in P2X3-mediated ATP release. CASK-controlled ATP efflux follows P2X3 receptor activity, but not depolarization-evoked ATP release. CASK is essential for the transactivation of Panx1 upon P2X3 receptor activation); Mus musculus [Bele 2016]
- physiological function (type II Ca2+/calmodulin-dependent protein kinases are involved in the regulation of cell wall integrity and oxidative stress response in Candida albicans. CaMKs are essential for the maintenance of cellular redox balance. CaMKs are important for cell wall integrity under conditions of cell wall stress, and Cmk2 seems to be the main contributor in Candida albicans); Candida albicans [Ding 2014]
- physiological function (type II Ca2+/calmodulin-dependent protein kinases are involved in the regulation of cell wall integrity and oxidative stress response in Candida albicans. CaMKs are essential for the maintenance of cellular redox balance. CaMKs are important for cell wall integrity under conditions of cell wall stress, but Cmk1 seems not to be the main contributor in Candida albicans); Candida albicans [Ding 2014]

Expression:
- up-regulated (expression of BnaCPK2 is induced during Bax-induced cell death); Brassica napus [Wang 2018]
- up-regulated (highly expressed in high-grade serous ovarian cancer); Homo sapiens [Gocher 2017]
- up-regulated (in genetic absence epilepsy rats from Strasbourg, enzyme levels are higher in the thalamus after the acute and chronic application of spike-and-wave discharges-suppressing doses of atipamezole (0.012 and 0.031 mg) compared to artificial cerebrospinal fluid); Rattus norvegicus [Yavuz 2020]
- up-regulated (intracellular levels of phosphorylated and total calcium/calmodulin kinase 2 are elevated following basic calcium phosphate treatment); Homo sapiens [Rong 2019]
- up-regulated (intraplantarly injected complete Freund's adjuvant, CFA, is found to induce spinal activity of CaMKII, blocked by KN93); Mus musculus [Luo 2008]
- up-regulated (nitric oxide induces Ca2+-independent activity of Ca2+/calmodulin-dependent protein kinase II); Rattus norvegicus [Coultrap 2014]
- up-regulated (spinal nerve L5/L6 ligation, SNL, is found to increase the spinal activity of CaMKII on the ipsilateral side, blocked by KN93); Mus musculus [Chen 2009]
- up-regulated (weakly expressed in the embryo at 48 and 72 hours post-fertilization stages, and strongly expressed in the embryo at the hours post-fertilization stage); Danio rerio [Nimura 2010]

Localisation:
- CaMKII isozymes have distinct cellular localizations and function; Mus musculus, Rattus norvegicus [Slonimsky 2006]
- T-cell receptor engagement redistributes CaMKII to the immune synapse, which is interfered by inhibitor KN93, overview; Homo sapiens [Ishiguro 2006]
- distribution in hippocampal neurons: CaM kinase II is located in neurites and neuronal soma; Homo sapiens [Yamamoto 2005]
- glutamate receptor stimulation induces Ca2+-dependent CaMKII translocation to synaptic and nonsynaptic sites; Rattus norvegicus [Hudmon 2005]
- in cardiomyocytes, the enzyme CASK is present at the lateral membrane and also in a striated pattern, suggesting the presence of this kinase close to or within the T-tubule system; Homo sapiens [Nafzger 2016]
- low abundance protein, analogous to kinase of growth factor stimulated cell lines; Rattus norvegicus [Schanen 1992]
- subcellular distribution of isozymes alpha and beta, dendritic distribution of mRNA, overview; Rattus norvegicus [Yamauchi 2005]
- subcellular distribution of isozymes and splicing variants in substantia nigra; Rattus norvegicus [BRENDA reference 666122]
- actin filament (tightly associated); Gallus gallus [Ngai 1985]
- cell soma (brain); Rattus norvegicus [Yamamoto 2005]
- cell soma (neuron); Homo sapiens [Yamamoto 2005]
- cell wall; Candida albicans [Ding 2014]
- cytoplasm; Rattus norvegicus, Homo sapiens, Mus musculus [Oh 2004, Tsui 2005, Nishimura 2003, Li 2006]
- cytoplasm (CaMKII isozyme delta1-4 in dopaminergic neurons of substantia nigra); Rattus norvegicus [BRENDA reference 666122]
- cytoplasm (isozyme CaMKIIdelta splicing variant deltaC, CaMKIV); Mus musculus, Homo sapiens, Rattus norvegicus, Sus scrofa, Oryctolagus cuniculus [Zhang 2004]
- cytoskeletal part; Rattus norvegicus [Gangopadhyay 2008]
- cytosol; Rattus norvegicus, Aplysia californica, Candida albicans, Mus musculus, Homo sapiens, Oryctolagus cuniculus, Gallus gallus [Schulman 1985, Hoshi 1989, Yamauchi 2005, Dhillon 2003, Maier 2007, Ishida 2008, Bossuyt 2008, Perez-Garcia 2008, Mizutani 2008]
- cytosol (CaM-KIV); Mus musculus, Homo sapiens, Rattus norvegicus [Rodriguez-Mora 2005b]
- cytosol (isozyme CaMKIIdelta); Mus musculus [Wagner 2006]
- cytosol (isozymes CaMKII alpha and CaMKIIbeta, contents of isozymes in membrane and cytosol of Pb2+ treated and untreated rats, overview); Rattus norvegicus [Toscano 2005]
- cytosol (mainly localized in the nucleus); Danio rerio [Nimura 2010]
- cytosol (translocated to synaptic membrane from cytosol by cerebral ischemia); Mus musculus [Matsumoto 2008b]
- dendrite; Mus musculus, Rattus norvegicus [Kamata 2007a, Kamata 2007b]
- dendrite (dendritic raft targeting); Mus musculus [Takemoto-Kimura 2007]
- endoplasmic reticulum (perinuclear, a nonsynaptic site); Rattus norvegicus [Hudmon 2005]
- endoplasmic reticulum membrane; Brassica napus [Wang 2018]
- Golgi membrane; Mus musculus [Takemoto-Kimura 2003]
- Golgi membrane (anchored, perinuclear Golgi-like membranes); Mus musculus [Takemoto-Kimura 2007]
- membrane (anchored); Homo sapiens, Mus musculus [Takemoto-Kimura 2003]
- membrane (isozymes CaMKII alpha and CaMKIIbeta, contents of isozymes in membrane and cytosol of Pb2+ treated and untreated rats, overview); Rattus norvegicus [Toscano 2005]
- membrane bound, isolated innervated membranes of electrocytes; Electrophorus electricus [Valverde 2005]
- myofibril (tightly associated); Gallus gallus [Ikebe 1990]
- neurite; Homo sapiens [Yamamoto 2005]
- nucleus; Homo sapiens, Mus musculus [Pan 2005, Li 2006, Ishida 2008, Hoda 2016]
- nucleus (CAMKII-mediated phosphorylation modulates the Dp71 nuclear localization); Rattus norvegicus [Calderilla-Barbosa 2006]
- nucleus (CaM-KIV predominantly); Mus musculus, Homo sapiens, Rattus norvegicus [Rodriguez-Mora 2005b]
- nucleus (CaMKII isozyme delta1-4 in dopaminergic neurons of substantia nigra); Rattus norvegicus [BRENDA reference 666122]
- nucleus (isozyme CaMKIIdelta splicing variant deltaB, CaMKIV predominantly); Mus musculus, Homo sapiens, Rattus norvegicus, Sus scrofa, Oryctolagus cuniculus [Zhang 2004]
- nucleus (mainly localized in the nucleus); Gallus gallus, Danio rerio [Perez-Garcia 2008, Nimura 2010]
- particle-bound (particulate enzyme shows increased rate of inhibitory autophosphorylation during acute seizure in the brain induced by electroconvulsive treatment); Rattus norvegicus [Yamagata 2004]
- perinuclear space (endoplasmic reticulum); Rattus norvegicus [Hudmon 2005]
- plasma membrane; Mus musculus, Rattus norvegicus [Takemoto-Kimura 2003, Schuh 2003]
- sarcoplasmic reticulum; Rattus norvegicus, Homo sapiens [Mattiazzi 2007, Fischer 2013]
- sarcoplasmic reticulum (associated); Mus musculus, Homo sapiens, Oryctolagus cuniculus [Maier 2007]
- soluble (soluble enzyme shows decreased rate of inhibitory autophosphorylation during acute seizure in the brain induced by electroconvulsive treatment); Rattus norvegicus [Yamagata 2004]
- synapse; Drosophila melanogaster, Rattus norvegicus, Mus musculus [Yamauchi 2005, Hudmon 2005, Kool 2016]
- synapse (dendritic CaMKII is dynamically targeted to the synapse); Rattus norvegicus [Robison 2005]

Source tissue:
- CaM kinase II is ubiquitously expressed in tissues; Drosophila melanogaster [Yamauchi 2005]
- CaM kinase II is ubiquitously expressed in tissues, especially in brain; Rattus norvegicus [Yamauchi 2005]
- CaM-K1delta tissue expression pattern, no expression in intestine, kidney, placenta, heart, and lung; Homo sapiens [Ishikawa 2003]
- CaMKIIalpha is associated with CaMKII-binding proteins densin-180, the N-methyl-D-aspartate receptor NR2B subunit, and alpha-actinin-2 in postsynaptic density-enriched rat brain fractions; Rattus norvegicus [Robison 2005]
- Camk2g is expressed in many tissues; Mus musculus [Medvedev 2014]
- analysis of developmental isozyme expression, overview; Mus musculus, Rattus norvegicus [Kamata 2007b]
- no differential tissue distribution of isoforms; Drosophila melanogaster [Griffith 1993]
- rats grown with developmental exposure to Pb2+; Rattus norvegicus [Toscano 2005]
- tissue distribution of isozymes in the central nervous system; Rattus norvegicus [BRENDA reference 666122]
- tissue-specific expression of four types of rat calmodulin-dependent protein kinase II mRNAs; Rattus norvegicus [Tobimatsu 1989]
- ubiquitous expression of CaMKII; Mus musculus, Homo sapiens, Rattus norvegicus, Sus scrofa, Oryctolagus cuniculus [Zhang 2004]
- A-549 cell; Homo sapiens [Monteiro 2008]
- abdomen; Laodelphax striatellus, Sogatella furcifera, Nilaparvata lugens [Wang 2019]
- acute myeloid leukemia cell; Homo sapiens [Si 2008]
- adipose tissue (very low level); Homo sapiens [Rochlitz 2000]
- adrenal gland; Homo sapiens [Rochlitz 2000]
- adult T-cell lymphoma cell line; Homo sapiens [Matsumoto 2008a]
- anterior cingulate cortex; Mus musculus [Wang 2008c]
- aorta; Rattus norvegicus, Bos taurus [Schworer 1993, Tobimatsu 1989, Scott-Woo 1988, House 2007]
- B-lymphocyte; Homo sapiens [Rochlitz 2000]
- B-lymphocyte (the enzyme is absent from primary human B lymphocytes but is expressed in Epstein-Barr virus-transformed B-lymphoblastoid cell lines, suggesting that expression of the kinase can be upregulated by an EBV gene products); Homo sapiens [Mosialos 1994]
- BBM cell receptor activator of nuclear factor kappa B ligand-differentiated, expression of CaMKI and CaMKIIgamma; Mus musculus [Ang 2007]
- bone marrow; Mus musculus [Ang 2007]
- brain; Rattus norvegicus, Bos taurus, Mus musculus, Homo sapiens, Drosophila melanogaster, Danio rerio [Schulman 1985, Schanen 1992, Baudier 1987, Ishiguro 1992, Tokumitsu 1995, Bennett 1987, Jones 1991, Sikela 1989, Lin 1987, Bayer 1996, Hanley 1989, Means 1991, Schworer 1993, Tobimatsu 1989, Wang 2000, Bland 1994, Kitani 1994, Rodriguez-Mora 2005b, Song 2004, Takemoto-Kimura 2003, Schuh 2003, Anderson 2004, Tsui 2005, BRENDA reference 666122, Mehren 2004]
- brain; further papers [Schmitt 2005, Hudmon 2005, Robison 2007, Tsui 2006, Takemoto-Kimura 2007, Kamata 2007a, Slonimsky 2006, Ishida 2008, Saneyoshi 2008, Sanchez-Blazquez 2008, Luo 2008, Nimura 2010, Nafzger 2016, Magupalli 2013, Kool 2016]
- brain (CaMKII is the main isozyme in the brain); Rattus norvegicus [Coultrap 2014]
- brain (brains-specific isozymes CaMKII alpha and CaMKIIbeta); Rattus norvegicus [Toscano 2005]
- brain (cortex, soma, Alzheimer's disease brain); Homo sapiens [Yamamoto 2005]
- brain (expression analysis for CaMKI); Rattus norvegicus [Uboha 2007]
- brain (forebrain); Rattus norvegicus [Oh 2004]
- brain (frontal cortex); Rattus norvegicus [Zhen 2004]
- brain (high CaM kinase II expression, highly regulated activity in brain development); Drosophila melanogaster [Yamauchi 2005]
- brain (high CaM kinase II expression, highly regulated activity in brain development, distribution overview); Rattus norvegicus [Yamauchi 2005]
- brain (hippocampus and parietal cortex); Rattus norvegicus [Yamagata 2004]
- brain (in adult the gene is expressed almost exclusively in the brain); Mus musculus [Karls 1992]
- brain (isozyme CaMKIgamma, high expression level); Homo sapiens, Mus musculus [Takemoto-Kimura 2003]
- brain (particularly enriched in cerebellar granule cells); Rattus norvegicus [Ohmstede 1989, Ohmstede 1991]
- brain (soma); Rattus norvegicus [Yamamoto 2005]
- brain (spatiotemporal expression of four isoforms of CaMKI in brain regions, overview); Mus musculus [Kamata 2007b]
- brain (spatiotemporal expression of four isoforms of CaMKI in brain, isozyme CaMKIbeta2 is a brain-specific splicing variant, overview); Rattus norvegicus [Kamata 2007b]
- brain (synaptic junctions); Rattus norvegicus [Hanley 1987]
- brain (two alternative splicing isoforms of CaMKIgamma, expression patterns in brain regions, such as the olfactory bulb, hippocampal pyramidal cell layer of CA3, central amygdaloid nuclei, ventromedial hypothalamic nucleus, and pineal gland, overview); Rattus norvegicus [Nishimura 2003]
- brain cortex; Mus musculus [Kool 2016]
- brain expression of CaMKI, CaMKII alpha, beta, gamma and delta, and CaMKIV; Mus musculus [Ang 2007]
- brain stem (alpha and beta isozymes); Rattus norvegicus [Yamauchi 2005]
- breast cancer cell; Homo sapiens [Rodriguez-Mora 2005b]
- breast cancer cell (differential expression of CaM-KI and CaM-KII in cell lines MCF-7 and MCF-10A); Homo sapiens [Rodriguez-Mora 2005a]

References:
[Schulman 1985] Schulman, H.; Kuret, J.; Bennett Jefferson, A.; Nose, P.S.; Spitzer, K.H. Ca2+/calmodulin-dependent microtubule-associated protein 2 kinase: broad substrate specificity and multifunctional potential in diverse tissues (1985), Biochemistry, 24, 5320-5327.
[Schanen 1992] Schanen, N.C.; Landreth, G. Isolation and characterization of microtubule-associated protein 2 (MAP2) kinase from rat brain (1992), Mol. Brain Res., 14, 43-50.
[Baudier 1987] Baudier, J.; Cole, R.D. Phosphorylation of tau proteins to a state like that in Alzheimers brain is catalyzed by a calcium/calmodulin-dependent kinase and modulated by phospholipids (1987), J. Biol. Chem., 262, 17577-17583.
[Hoshi 1989] Hoshi, M.; Nishida, E.; Sakai, H. Characterization of a mitogen-activated, Ca2+-sensitive microtubule-associated protein-2 kinase (1989), Eur. J. Biochem., 184, 477-486.
[Ishiguro 1992] Ishiguro, K.; Takamatsu, M.; Tomizawa, K.; Omori, A.; Takahashi, M.; Arioka, M.; Uchida, T.; Imahori, K. Tau protein kinase I converts normal tau protein into A68-like component of paired helical filaments (1992), J. Biol. Chem., 267, 10897-10901.
[Tokumitsu 1995] Tokumitsu, H.; Enslen, H.; Soderling, T.R. Characterization of a Ca2+/calmodulin-dependent protein kinase cascade. Molecular cloning and expression of calcium/calmodulin-dependent protein kinase kinase (1995), J. Biol. Chem., 270, 19320-19324.
[Bennett 1987] Bennett, M.K.; Kennedy, M.B. Deduced primary structure of the beta subunit of brain type II Ca2+/calmodulin-dependent protein kinase determined by molecular cloning (1987), Proc. Natl. Acad. Sci. USA, 84, 1794-1798.
[Jones 1991] Jones, D.A.; Glod, J.; Wilson-Shaw, D.; Hahn, W.E.; Sikela, J.M. cDNA sequence and differential expression of the mouse Ca2+/calmodulin-dependent protein kinase IV gene (1991), FEBS Lett., 289, 105-109.
[Sikela 1989] Sikela, J.M.; Law, M.L.; Kao, F.T.; Hartz, J.A.; Wei, Q.; Hahn, W.E. Chromosomal localization of the human gene for brain Ca2+/calmodulin-dependent protein kinase type IV (1989), Genomics, 4, 21-27.
[Hanley 1987] Hanley, R.M.; Means, A.R.; Ono, T.; Kemp, B.E.; Burgin, K.E.; Waxham, N.; Kelly, P.T. Functional analysis of a complementary DNA for the 50-kilodalton subunit of calmodulin kinase II (1987), Science, 237, 293-297.
[Lin 1987] Lin, C.R.; Kapiloff, M.S.; Durgerian, S.; Tatemoto, K.; Russo, A.F.; Hanson, P.; Schulman, H.; Rosenfeld, M.G. Molecular cloning of a brain-specific calcium/calmodulin-dependent protein kinase (1987), Proc. Natl. Acad. Sci. USA, 84, 5962-5966.
[Bayer 1996] Bayer, K.U.; Lohler, J.; Harbers, K. An alternative, nonkinase product of the brain-specifically expressed Ca2+/calmodulin-dependent kinase II alpha isoform gene in skeletal muscle (1996), Mol. Cell. Biol., 16, 29-36.
[Hanley 1989] Hanley, R.M.; Payne, M.E.; Cruzalegui, F.; Christenson, M.A.; Means, A.R. Sequence of the cDNA for the alpha subunit of calmodulin kinase II from mouse brain (1989), Nucleic Acids Res., 17, 3992.
[Means 1991] Means, A.R.; Cruzalegui, F.; LeMagueresse, B.; Needleman, D.S.; Slaughter, G.R.; Ono, T. A novel Ca2+/calmodulin-dependent protein kinase and a male germ cell-specific calmodulin-binding protein are derived from the same gene (1991), Mol. Cell. Biol., 11, 3960-3971.
[Ohmstede 1989] Ohmstede, C.A.; Jensen, K.F.; Sahyoun, N.E. Ca2+/calmodulin-dependent protein kinase enriched in cerebellar granule cells. Identification of a novel neuronal calmodulin-dependent protein kinase (1989), J. Biol. Chem., 264, 5866-5875.
[Ohmstede 1991] Ohmstede, C.A.; Bland, M.M.; Merrill, B.M.; Sahyoun, N. Relationship of genes encoding Ca2+/calmodulin-dependent protein kinase Gr and calspermin: a gene within a gene (1991), Proc. Natl. Acad. Sci. USA, 88, 5784-5788.
[Schworer 1993] Schworer, C.M.; Rothblum, L.I.; Thekkumkara, T.J.; Singer, H.A. Identification of novel isoforms of the delta subunit of Ca2+/calmodulin-dependent protein kinase II. Differential expression in rat brain and aorta (1993), J. Biol. Chem., 268, 14443-14449.
[Tobimatsu 1989] Tobimatsu, T.; Fujisawa, H. Tissue-specific expression of four types of rat calmodulin-dependent protein kinase II mRNAs (1989), J. Biol. Chem., 264, 17907-17912.
[Karls 1992] Karls, U.; Muller, U.; Gilbert, D.J.; Copeland, N.G.; Jenkins, N.A.; Harbers, K. Structure, expression, and chromosome location of the gene for the beta subunit of brain-specific Ca2+/calmodulin-dependent protein kinase II identified by transgene integration in an embryonic lethal mouse mutant (1992), Mol. Cell. Biol., 12, 3644-3652.
[Griffith 1993] Griffith, L.C.; Greenspan, R.J. The diversity of calcium/calmodulin-dependent protein kinase II isoforms in Drosophila is generated by alternative splicing of a single gene (1993), J. Neurochem., 61, 1534-1537.
[Rochlitz 2000] Rochlitz, H.; Voigt, A.; Lankat-Buttgereit, B.; Goke, B.; Heimberg, H.; Nauck, M.A.; Schiemann, U.; Schatz, H.; Pfeiffer, A.F. Cloning and quantitative determination of the human Ca2+/calmodulin-dependent protein kinase II (CaMK II) isoforms in human beta cells (2000), Diabetologia, 43, 465-473.
[Wang 2000] Wang, P.; Wu, Y.L.; Zhou, T.H.; Sun, Y.; Pei, G. Identification of alternative splicing variants of the beta subunit of human Ca(2+)/calmodulin-dependent protein kinase II with different activities (2000), FEBS Lett., 475, 107-110.
[Bland 1994] Bland, M.M.; Monroe, R.S.; Ohmstede, C.A. The cDNA sequence and characterization of the Ca2+/calmodulin-dependent protein kinase-Gr from human brain and thymus (1994), Gene, 142, 191-197.
[Kitani 1994] Kitani, T.; Okuno, S.; Fujisawa, H. cDNA cloning and expression of human calmodulin-dependent protein kinase IV (1994), J. Biochem., 115, 637-640.
[Mosialos 1994] Mosialos, G.; Hanissian, S.H.; Jawahar, S.; Vara, L.; Kieff, E.; Chatila, T.A. A Ca2+/calmodulin-dependent protein kinase, CaM kinase-Gr, expressed after transformation of primary human B lymphocytes by Epstein-Barr virus (EBV) is induced by the EBV oncogene LMP1 (1994), J. Virol., 68, 1697-1705.
[Scott-Woo 1988] Scott-Woo, G.C.; Walsh, M.P. Autophosphorylation of smooth-muscle caldesmon (1988), Biochem. J., 252, 463-472.
[Ngai 1985] Ngai, P.K.; Walsh, M.P. Properties of caldesmon isolated from chicken gizzard (1985), Biochem. J., 230, 695-707.
[Ikebe 1990] Ikebe, M.; Reardon, S.; Scott-Woo, G.C.; Zhou, Z.; Koda, Y. Purification and characterization of calmodulin-dependent multifunctional protein kinase from smooth muscle: isolation of caldesmon kinase (1990), Biochemistry, 29, 11242-11248.
[Yamauchi 2005] Yamauchi, T. Neuronal Ca2+/calmodulin-dependent protein kinase II - discovery, progress in a quarter of a century, and perspective: implication for learning and memory (2005), Biol. Pharm. Bull., 28, 1342-1354.
[Toscano 2005] Toscano, C.D.; O'Callaghan, J.P.; Guilarte, T.R. Calcium/calmodulin-dependent protein kinase II activity and expression are altered in the hippocampus of Pb2+-exposed rats (2005), Brain Res., 1044, 51-58.
[Rodriguez-Mora 2005a] Rodriguez-Mora, O.G.; LaHair, M.M.; McCubrey, J.A.; Franklin, R.A. Calcium/calmodulin-dependent kinase I and calcium/calmodulin-dependent kinase kinase participate in the control of cell cycle progression in MCF-7 human breast cancer cells (2005), Cancer Res., 65, 5408-5416.
[Zhang 2004] Zhang, T.; Brown, J.H. Role of Ca2+/calmodulin-dependent protein kinase II in cardiac hypertrophy and heart failure (2004), Cardiovasc. Res., 63, 476-486.
[Pan 2005] Pan, F.; Means, A.R.; Liu, J.O. Calmodulin-dependent protein kinase IV regulates nuclear export of Cabin1 during T-cell activation (2005), EMBO J., 24, 2104-2113.
[Rodriguez-Mora 2005b] Rodriguez-Mora, O.; LaHair, M.M.; Howe, C.J.; McCubrey, J.A.; Franklin, R.A. Calcium/calmodulin-dependent protein kinases as potential targets in cancer therapy (2005), Expert Opin. Ther. Targets, 9, 791-808.
[Ishikawa 2003] Ishikawa, Y.; Tokumitsu, H.; Inuzuka, H.; Murata-Hori, M.; Hosoya, H.; Kobayashi, R. Identification and characterization of novel components of a Ca2+/calmodulin-dependent protein kinase cascade in HeLa cells (2003), FEBS Lett., 550, 57-63.
[Song 2004] Song, T.; Hatano, N.; Horii, M.; Tokumitsu, H.; Yamaguchi, F.; Tokuda, M.; Watanabe, Y. Calcium/calmodulin-dependent protein kinase I inhibits neuronal nitric-oxide synthase activity through serine 741 phosphorylation (2004), FEBS Lett., 570, 133-137.
[Takemoto-Kimura 2003] Takemoto-Kimura, S.; Terai, H.; Takamoto, M.; Ohmae, S.; Kikumura, S.; Segi, E.; Arakawa, Y.; Furuyashiki, T.; Narumiya, S.; Bito, H. Molecular cloning and characterization of CLICK-III/CaMKIg, a novel membrane-anchored neuronal Ca2+/calmodulin-dependent protein kinase (CaMK) (2003), J. Biol. Chem., 278, 18597-18605.
[Schuh 2003] Schuh, K.; Uldrijan, S.; Gambaryan, S.; Roethlein, N.; Neyses, L. Interaction of the plasma membrane Ca2+ pump 4b/CI with the Ca2+/calmodulin-dependent membrane-associated kinase CASK (2003), J. Biol. Chem., 278, 9778-9783.
[Oh 2004] Oh, J.S.; Manzerra, P.; Kennedy, M.B. Regulation of the neuron-specific Ras GTPase-activating protein, synGAP, by Ca2+/calmodulin-dependent protein kinase II (2004), J. Biol. Chem., 279, 17980-17988.
[Anderson 2004] Anderson, K.A.; Noeldner, P.K.; Reece, K.; Wadzinski, B.E.; Means, A.R. Regulation and function of the calcium/calmodulin-dependent protein kinase IV/protein serine/threonine phosphatase 2A signaling complex (2004), J. Biol. Chem., 279, 31708-31716.
[Valverde 2005] Valverde, R.H.; Tortelote, G.G.; Lemos, T.; Mintz, E.; Vieyra, A. Ca2+/calmodulin-dependent protein kinase II is an essential mediator in the coordinated regulation of electrocyte Ca2+-ATPase by calmodulin and protein kinase A (2005), J. Biol. Chem., 280, 30611-30618.
[Robison 2005] Robison, A.J.; Bass, M.A.; Jiao, Y.; MacMillan, L.B.; Carmody, L.C.; Bartlett, R.K.; Colbran, R.J. Multivalent interactions of calcium/calmodulin-dependent protein kinase II with the postsynaptic density proteins NR2B, densin-180, and alpha-actinin-2 (2005), J. Biol. Chem., 280, 35329-35336.
[Tsui 2005] Tsui, J.; Inagaki, M.; Schulman, H. Calcium/calmodulin-dependent protein kinase II (CaMKII) localization acts in concert with substrate targeting to create spatial restriction for phosphorylation (2005), J. Biol. Chem., 280, 9210-9216.
[Nishimura 2003] Nishimura, H.; Sakagami, H.; Uezu, A.; Fukunaga, K.; Watanabe, M.; Kondo, H. Cloning, characterization and expression of two alternatively splicing isoforms of Ca2+/calmodulin-dependent protein kinase Ig in the rat brain (2003), J. Neurochem., 85, 1216-1227.
[Yamagata 2004] Yamagata, Y.; Obata, K. Ca2+/calmodulin-dependent protein kinase II is reversibly autophosphorylated, inactivated and made sedimentable by acute neuronal excitation in rats in vivo (2004), J. Neurochem., 91, 745-754.
[Yamamoto 2005] Yamamoto, H.; Hiragami, Y.; Murayama, M.; Ishizuka, K.; Kawahara, M.; Takashima, A. Phosphorylation of tau at serine 416 by Ca2+/calmodulin-dependent protein kinase II in neuronal soma in brain (2005), J. Neurochem., 94, 1438-1447.
[BRENDA reference 666122] BRENDA reference 666122 
[Mehren 2004] Mehren, J.E.; Griffith, L.C. Calcium-independent calcium/calmodulin-dependent protein kinase II in the adult Drosophila CNS enhances the training of pheromonal cues (2004), J. Neurosci., 24, 10584-10593.
[Schmitt 2005] Schmitt, J.M.; Guire, E.S.; Saneyoshi, T.; Soderling, T.R. Calmodulin-dependent kinase kinase/calmodulin kinase I activity gates extracellular-regulated kinase-dependent long-term potentiation (2005), J. Neurosci., 25, 1281-1290.
[Hudmon 2005] Hudmon, A.; Lebel, E.; Roy, H.; Sik, A.; Schulman, H.; Waxham, M.N.; De Koninck, P. A mechanism for Ca2+/calmodulin-dependent protein kinase II clustering at synaptic and nonsynaptic sites based on self-association (2005), J. Neurosci., 25, 6971-6983.
[Dhillon 2003] Dhillon, N.K.; Sharma, S.; Khuller, G.K. Biochemical characterization of Ca2+/calmodulin dependent protein kinase from Candida albicans (2003), Mol. Cell. Biochem., 252, 183-191.
[Zhen 2004] Zhen, X.; Goswami, S.; Abdali, S.A.; Gil, M.; Bakshi, K.; Friedman, E. Regulation of cyclin-dependent kinase 5 and calcium/calmodulin-dependent protein kinase II by phosphatidylinositol-linked dopamine receptor in rat brain (2004), Mol. Pharmacol., 66, 1500-1507.
[House 2007] House, S.J.; Ginnan, R.G.; Armstrong, S.E.; Singer, H.A. Calcium/calmodulin-dependent protein kinase II-delta isoform regulation of vascular smooth muscle cell proliferation (2007), Am. J. Physiol. Cell Physiol., 292, C2276-C2287.
[Robison 2007] Robison, A.J.; Winder, D.G.; Colbran, R.J.; Bartlett, R.K. Oxidation of calmodulin alters activation and regulation of CaMKII (2007), Biochem. Biophys. Res. Commun., 356, 97-101.
[Li 2006] Li, B.; Dedman, J.R.; Kaetzel, M.A. Nuclear Ca2+/calmodulin-dependent protein kinase II in the murine heart (2006), Biochim. Biophys. Acta, 1763, 1275-1281.
[Maier 2007] Maier, L.S.; Bers, D.M. Role of Ca2+/calmodulin-dependent protein kinase (CaMK) in excitation-contraction coupling in the heart (2007), Cardiovasc. Res., 73, 631-640.
[Mattiazzi 2007] Mattiazzi, A.; Vittone, L.; Mundina-Weilenmann, C. Ca2+/calmodulin-dependent protein kinase: a key component in the contractile recovery from acidosis (2007), Cardiovasc. Res., 73, 648-656.
[Tsui 2006] Tsui, J.; Malenka, R.C. Substrate localization creates specificity in calcium/calmodulin-dependent protein kinase II signaling at synapses (2006), J. Biol. Chem., 281, 13794-13804.
[Ang 2007] Ang, E.S.; Zhang, P.; Steer, J.H.; Tan, J.W.; Yip, K.; Zheng, M.H.; Joyce, D.A.; Xu, J. Calcium/calmodulin-dependent kinase activity is required for efficient induction of osteoclast differentiation and bone resorption by receptor activator of nuclear factor kappa B ligand (RANKL) (2007), J. Cell. Physiol., 212, 787-795.
[Wagner 2006] Wagner, S.; Dybkova, N.; Rasenack, E.C.; Jacobshagen, C.; Fabritz, L.; Kirchhof, P.; Maier, S.K.; Zhang, T.; Hasenfuss, G.; Brown, J.H.; Bers, D.M.; Maier, L.S. Ca2+/calmodulin-dependent protein kinase II regulates cardiac Na+ channels (2006), J. Clin. Invest., 116, 3127-3138.
[Calderilla-Barbosa 2006] Calderilla-Barbosa, L.; Ortega, A.; Cisneros, B. Phosphorylation of dystrophin Dp71d by Ca2+/calmodulin-dependent protein kinase II modulates the Dp71d nuclear localization in PC12 cells (2006), J. Neurochem., 98, 713-722.
[Uboha 2007] Uboha, N.V.; Flajolet, M.; Nairn, A.C.; Picciotto, M.R. A calcium- and calmodulin-dependent kinase Ialpha/microtubule affinity regulating kinase 2 signaling cascade mediates calcium-dependent neurite outgrowth (2007), J. Neurosci., 27, 4413-4423.
[Ishiguro 2006] Ishiguro, K.; Green, T.; Rapley, J.; Wachtel, H.; Giallourakis, C.; Landry, A.; Cao, Z.; Lu, N.; Takafumi, A.; Goto, H.; Daly, M.J.; Xavier, R.J. Ca2+/calmodulin-dependent protein kinase II is a modulator of CARMA1-mediated NF-kappaB activation (2006), Mol. Cell. Biol., 26, 5497-5508.
[Takemoto-Kimura 2007] Takemoto-Kimura, S.; Ageta-Ishihara, N.; Nonaka, M.; Adachi-Morishima, A.; Mano, T.; Okamura, M.; Fujii, H.; Fuse, T.; Hoshino, M.; Suzuki, S.; Kojima, M.; Mishina, M.; Okuno, H.; Bito, H. Regulation of dendritogenesis via a lipid-raft-associated Ca2+/calmodulin-dependent protein kinase CLICK-III/CaMKIgamma (2007), Neuron, 54, 755-770.
[Kamata 2007a] Kamata, A.; Sakagami, H.; Tokumitsu, H.; Sanda, M.; Owada, Y.; Fukunaga, K.; Kondo, H. Distinct developmental expression of two isoforms of Ca2+/calmodulin-dependent protein kinase kinases and their involvement in hippocampal dendritic formation (2007), Neurosci. Lett., 423, 143-148.
[Kamata 2007b] Kamata, A.; Sakagami, H.; Tokumitsu, H.; Owada, Y.; Fukunaga, K.; Kondo, H. Spatiotemporal expression of four isoforms of Ca2+/calmodulin-dependent protein kinase I in brain and its possible roles in hippocampal dendritic growth (2007), Neurosci. Res., 57, 86-97.
[Slonimsky 2006] Slonimsky, J.D.; Mattaliano, M.D.; Moon, J.I.; Griffith, L.C.; Birren, S.J. Role for calcium/calmodulin-dependent protein kinase II in the p75-mediated regulation of sympathetic cholinergic transmission (2006), Proc. Natl. Acad. Sci. USA, 103, 2915-2919.
[Gangopadhyay 2008] Gangopadhyay, S.S.; Gallant, C.; Sundberg, E.J.; Lane, W.S.; Morgan, K.G. Regulation of Ca2+/calmodulin kinase II by a small C-terminal domain phosphatase (2008), Biochem. J., 412, 507-516.
[Ishida 2008] Ishida, A.; Sueyoshi, N.; Shigeri, Y.; Kameshita, I. Negative regulation of multifunctional Ca2+/calmodulin-dependent protein kinases: physiological and pharmacological significance of protein phosphatases (2008), Br. J. Pharmacol., 154, 729-740.
[Si 2008] Si, J.; Collins, S.J. Activated Ca2+/calmodulin-dependent protein kinase IIgamma is a critical regulator of myeloid leukemia cell proliferation (2008), Cancer Res., 68, 3733-3742.
[Bossuyt 2008] Bossuyt, J.; Helmstadter, K.; Wu, X.; Clements-Jewery, H.; Haworth, R.S.; Avkiran, M.; Martin, J.L.; Pogwizd, S.M.; Bers, D.M. Ca2+/calmodulin-dependent protein kinase IIdelta and protein kinase D overexpression reinforce the histone deacetylase 5 redistribution in heart failure (2008), Circ. Res., 102, 695-702.
[Matsumoto 2008a] Matsumoto, K.; Murao, K.; Imachi, H.; Nishiuchi, T.; Cao, W.; Yu, X.; Li, J.; Ahmed, R.A.; Iwama, H.; Kobayashi, R.; Tokumitsu, H.; Ishida, T. The role of calcium/calmodulin-dependent protein kinase cascade on MIP-1alpha gene expression of ATL cells (2008), Exp. Hematol., 36, 390-400.
[Perez-Garcia 2008] Perez-Garcia, M.J.; Gou-Fabregas, M.; de Pablo, Y.; Llovera, M.; Comella, J.X.; Soler, R.M. Neuroprotection by neurotrophic factors and membrane depolarization is regulated by calmodulin kinase IV (2008), J. Biol. Chem., 283, 4133-4144.
[Wang 2008c] Wang, H.; Wu, L.J.; Zhang, F.; Zhuo, M. Roles of calcium-stimulated adenylyl cyclase and calmodulin-dependent protein kinase IV in the regulation of FMRP by group I metabotropic glutamate receptors (2008), J. Neurosci., 28, 4385-4397.
[Mizutani 2008] Mizutani, A.; Kuroda, Y.; Futatsugi, A.; Furuichi, T.; Mikoshiba, K. Phosphorylation of Homer3 by calcium/calmodulin-dependent kinase II regulates a coupling state of its target molecules in Purkinje cells (2008), J. Neurosci., 28, 5369-5382.
[Saneyoshi 2008] Saneyoshi, T.; Wayman, G.; Fortin, D.; Davare, M.; Hoshi, N.; Nozaki, N.; Natsume, T.; Soderling, T.R. Activity-dependent synaptogenesis: regulation by a CaM-kinase kinase/CaM-kinase I/betaPIX signaling complex (2008), Neuron, 57, 94-107.
[Sanchez-Blazquez 2008] Sanchez-Blazquez, P.; Rodriguez-Munoz, M.; Montero, C.; de la Torre-Madrid, E.; Garzon, J. Calcium/calmodulin-dependent protein kinase II supports morphine antinociceptive tolerance by phosphorylation of glycosylated phosducin-like protein (2008), Neuropharmacology, 54, 319-330.
[Monteiro 2008] Monteiro, P.; Gilot, D.; Langouet, S.; Fardel, O. Activation of the aryl hydrocarbon receptor by the calcium/calmodulin-dependent protein kinase kinase inhibitor 7-oxo-7H-benzimidazo[2,1-a]benz[de]isoquinoline-3-carboxylic acid (STO-609) (2008), Drug Metab. Dispos., 36, 2556-2563.
[Luo 2008] Luo, F.; Yang, C.; Chen, Y.; Shukla, P.; Tang, L.; Wang, L.X.; Wang, Z.J. Reversal of chronic inflammatory pain by acute inhibition of Ca2+/calmodulin-dependent protein kinase II (2008), J. Pharmacol. Exp. Ther., 325, 267-275.
[Chen 2009] Chen, Y.; Luo, F.; Yang, C.; Kirkmire, C.M.; Wang, Z.J. Acute inhibition of Ca2+/calmodulin-dependent protein kinase II reverses experimental neuropathic pain in mice (2009), J. Pharmacol. Exp. Ther., 330, 650-659.
[Matsumoto 2008b] Matsumoto, S.; Murozono, M.; Nagaoka, D.; Matsuoka, S.; Takeda, A.; Narita, H.; Watanabe, S.; Isshiki, A.; Watanabe, Y. Isoflurane inhibits protein kinase Cgamma and calcium/calmodulin dependent protein kinase ii-alpha translocation to synaptic membranes in ischemic mice brains (2008), Neurochem. Res., 33, 2302-2309.
[Salzano 2012] Salzano, M.; Rusciano, M.R.; Russo, E.; Bifulco, M.; Postiglione, L.; Vitale, M. Calcium/calmodulin-dependent protein kinase II (CaMKII) phosphorylates Raf-1 at serine 338 and mediates Ras-stimulated Raf-1 activation (2012), Cell Cycle, 11, 2100-2106.
[Nimura 2010] Nimura, T.; Sugiyama, Y.; Sueyoshi, N.; Shigeri, Y.; Ishida, A.; Kameshita, I. A minimum size homologue of Ca2+/calmodulin-dependent protein kinase IV naturally occurring in zebrafish (2010), J. Biochem., 147, 857-865.
[Ding 2014] Ding, X.; Yu, Q.; Zhang, B.; Xu, N.; Jia, C.; Dong, Y.; Chen, Y.; Xing, L.; Li, M. The type II Ca2+/calmodulin-dependent protein kinases are involved in the regulation of cell wall integrity and oxidative stress response in Candida albicans (2014), Biochem. Biophys. Res. Commun., 446, 1073-1078.
[Nafzger 2016] Nafzger, S.; Rougier, J.S. Calcium/calmodulin-dependent serine protein kinase CASK modulates the L-type calcium current (2016), Cell Calcium, 61, 10-21.
[Medvedev 2014] Medvedev, S.; Stein, P.; Schultz, R.M. Specificity of calcium/calmodulin-dependent protein kinases in mouse egg activation (2014), Cell Cycle, 13, 1482-1488.
[Fischer 2013] Fischer, T.H.; Herting, J.; Tirilomis, T.; Renner, A.; Neef, S.; Toischer, K.; Ellenberger, D.; Foerster, A.; Schmitto, J.D.; Gummert, J.; Schoendube, F.A.; Hasenfuss, G.; Maier, L.S.; Sossalla, S. Ca2+/calmodulin-dependent protein kinase II and protein kinase A differentially regulate sarcoplasmic reticulum Ca2+ leak in human cardiac pathology (2013), Circulation, 128, 970-981.
[Magupalli 2013] Magupalli, V.; Mochida, S.; Yan, J.; Jiang, X.; Westenbroek, R.; Nairn, A.; Scheuer, T.; Catterall, W. Ca2+-independent activation of Ca2+/Calmodulin-dependent protein kinase II bound to the C-terminal domain of CaV2.1 calcium channels (2013), J. Biol. Chem., 288, 4637-4648.
[Coultrap 2014] Coultrap, S.J.; Bayer, K.U. Nitric oxide induces Ca2+-independent activity of the Ca2+/calmodulin-dependent protein kinase II (CaMKII) (2014), J. Biol. Chem., 289, 19458-19465.
[Bele 2016] Bele, T.; Fabbretti, E. The scaffold protein calcium/calmodulin-dependent serine protein kinase controls ATP release in sensory ganglia upon P2X3 receptor activation and is part of an ATP keeper complex (2016), J. Neurochem., 138, 587-597.
[Kool 2016] Kool, M.; Van De Bree, J.; Bodde, H.; Elgersma, Y.; Van Woerden, G. The molecular, temporal and region-specific requirements of the beta isoform of calcium/calmodulin-dependent protein kinase type 2 (CAMK2B) in mouse locomotion (2016), Sci. Rep., 6, 26989.
[Rong 2019] Rong, J.; Pool, B.; Zhu, M.; Munro, J.; Cornish, J.; McCarthy, G.M.; Dalbeth, N.; Poulsen, R. Basic calcium phosphate crystals induce osteoarthritis-associated changes in phenotype markers in primary human chondrocytes by a calcium/calmodulin kinase 2-dependent mechanism (2019), Calcif. Tissue Int., 104, 331-343 .
[Yavuz 2020] Yavuz, M.; Ayd?n, B.; Carcak, N.; Akman, O.e.; Raci Yananli, H.; Onat, F. Atipamezole, a specific alpha2A antagonist, suppresses spike-and-wave discharges and alters Ca2+ /calmodulin-dependent protein kinase II in the thalamus of genetic absence epilepsy rats (2020), Epilepsia, 61, 2825-2835 .
[Wang 2018] Wang, W.; Zhang, H.; Wei, X.; Yang, L.; Yang, B.; Zhang, L.; Li, J.; Jiang, Y. Functional characterization of calcium-dependent protein kinase (CPK) 2 gene from oilseed rape (Brassica napus L.) in regulating reactive oxygen species signaling and cell death control (2018), Gene, 651, 49-56 .
[Wang 2019] Wang, W.X.; Lai, F.X.; Wan, P.J.; Fu, Q.; Zhu, T.H. Molecular characterization of Ca2+/calmodulin-dependent protein kinase II isoforms in three rice planthoppers - Nilaparvata lugens, Laodelphax striatellus, and Sogatella furcifera (2019), Int. J. Mol. Sci., 20, 3014 .
[Gocher 2017] Gocher, A.; Azabdaftari, G.; Euscher, L.; Dai, S.; Karacosta, L.; Franke, T.; Edelman, A. Akt activation by Ca2+/calmodulin-dependent protein kinase kinase 2 (CaMKK2) in ovarian cancer cells (2017), J. Biol. Chem., 292, 14188-14204 .
[Hoda 2016] Hoda, N.; Naz, H.; Jameel, E.; Shandilya, A.; Dey, S.; Hassan, M.; Ahmad, F.; Jayaram, B. Curcumin specifically binds to the human calcium-calmodulin-dependent protein kinase IV Fluorescence and molecular dynamics simulation studies (2016), J. Biomol. Struct. Dyn., 34, 572-584 .